3,9-Dihydroxypterocarpan
KEGG compound C04271
Also called: (6aR,11aR)-3,9-Dihydroxypterocarpan

Properties
Formula: C15H12O4
Exact mass: 256.0736
Mol weight: 256.25

Reactions
3,9-Dihydroxypterocarpan + [Reduced NADPH---hemoprotein reductase] + Oxygen <=> 3,6,9-Trihydroxypterocarpan + [Oxidized NADPH---hemoprotein reductase] + H2O (R03452, EC 1.14.14.93)
2'-Hydroxydihydrodaidzein + NADPH + H+ <=> 3,9-Dihydroxypterocarpan + NADP+ + H2O (R07728)

Pathways
Isoflavonoid biosynthesis (map00943)
Biosynthesis of secondary metabolites (map01110)

Classification
Lipids > PK  Polyketides > PK12 Flavonoids > PK1207 Pterocarpans
Phytochemical compounds > Flavonoids > Isoflavonoids > Pterocarpans

Cross-references
CAS: 61135-91-9
PubChem: 6934
ChEBI: 15648
LIPIDMAPS: LMPK12070029
KNApSAcK: C00009610
NIKKAJI: J346.404K
